MNXR201774: reaction in the MetaNetX namespace

Reaction: 1,6-dihydroxyphenazine + O2 + NADPH = 1,6-dihydroxyphenazine N(5)-oxide + NADP(+) + H2O
Mass and charge balanced.
Compounds:
- 1,6-dihydroxyphenazine (MNXM1377720; chebi:192365), C12H8N2O2, charge 0, SMILES OC1=CC=CC2=NC3=C(C=CC=C3O)N=C12
- O2 (MNXM735438; chebi:15379), O2, charge 0, SMILES O=O
- NADPH (MNXM738702; chebi:57783), C21H26N7O17P3, charge -4, SMILES NC(=O)C1=CN([C@@H]2O[C@H](COP(=O)([O-])OP(=O)([O-])OC[C@H]3O[C@@H](N4C=NC5=C4N=CN=C5N)[C@H](OP(=O)([O-])[O-])[C@@H]3O)[C@@H](O)[C@H]2O)C=CC1
- 1,6-dihydroxyphenazine N(5)-oxide (MNXM1377725; chebi:192371), C12H7N2O3, charge -1, SMILES [O-]C1=CC=CC2=NC3=C(C=CC=C3O)[N+]([O-])=C12
- NADP(+) (MNXM5; chebi:58349), C21H25N7O17P3, charge -3, SMILES NC(=O)C1=CC=C[N+]([C@@H]2O[C@H](COP(=O)([O-])OP(=O)([O-])OC[C@H]3O[C@@H](N4C=NC5=C4N=CN=C5N)[C@H](OP(=O)([O-])[O-])[C@@H]3O)[C@@H](O)[C@H]2O)=C1
- H2O (WATER; mnx:WATER), H2O, charge 0, SMILES [H]O[H]

The same reaction in each source database:
- Rhea 72647: 1,6-dihydroxyphenazine + NADPH + O2 = 1,6-dihydroxyphenazine N(5)-oxide + NADP(+) + H2O
